Studies on the pathway for the formation of intermediate 4
Stereoselective synthesis of sulfur-containing β-enaminonitrile derivatives through electrochemical Csp3–H bond oxidative functionalization of acetonitrile. Tian-Jun He, et al. Nat Commun. 2019;10:833. PMC6381189, F5

Studies on the pathway for the formation of intermediate 4. a Radical trapping experiment by 1,1-diphenylethylene. b The reaction between 1aa and iodoacetonitrile
